Organism: Homo sapiens

Receptors in cell-cell communication lists:
- LGR4 (Leucine-rich repeat-containing G protein-coupled receptor 4): listed by Baccin 2019 (via LIANA), CellPhoneDB (via LIANA), CellPhoneDB v5, CellTalkDB, Cellinker (via LIANA), ConnectomeDB2025, EMBRACE (via LIANA), Guide to Pharmacology (via LIANA), ICELLNET v2, LIANA consensus, LRdb, NicheNet v1, NicheNet v2, OmniPath ligrecextra, Ramilowski 2015, connectomeDB2020, iTALK; Signaling by R-spondin; ligand-receptor; Wnt pathway; secreted ligand; literature supported; stimulation; PMID 24532711, 21693646, 21909076, 21727895, 24050775, 29752411, 25504990, 29405118, 29769720
- LGR5 (Leucine-rich repeat-containing G protein-coupled receptor 5): listed by Baccin 2019 (via LIANA), CellPhoneDB (via LIANA), CellPhoneDB v5, CellTalkDB, Cellinker (via LIANA), ConnectomeDB2025, EMBRACE (via LIANA), Guide to Pharmacology (via LIANA), ICELLNET v2, LIANA consensus, LRdb, NicheNet v1, NicheNet v2, OmniPath ligrecextra, Ramilowski 2015, connectomeDB2020, iTALK; Signaling by R-spondin; ligand-receptor; Wnt pathway; secreted ligand; literature supported; stimulation; PMID 24532711, 21693646, 21727895, 21693640, 29769720, 29405118
- LGR6 (Leucine-rich repeat-containing G protein-coupled receptor 6): listed by Baccin 2019 (via LIANA), CellPhoneDB (via LIANA), CellPhoneDB v5, CellTalkDB, Cellinker (via LIANA), ConnectomeDB2025, EMBRACE (via LIANA), Guide to Pharmacology (via LIANA), ICELLNET v2, LIANA consensus, LRdb, NicheNet v1, NicheNet v2, OmniPath ligrecextra, Ramilowski 2015, connectomeDB2020, iTALK; Signaling by R-spondin; ligand-receptor; Wnt pathway; secreted ligand; inferred from the human pair; literature supported; stimulation; PMID 24532711, 21727895, 21693646, 29769720, 29405118
- SDC4 (Syndecan-4): listed by Baccin 2019 (via LIANA), CellTalkDB, Cellinker (via LIANA), ConnectomeDB2025, EMBRACE (via LIANA), ICELLNET v2, LIANA consensus, LRdb, NicheNet v1, NicheNet v2, OmniPath ligrecextra, Ramilowski 2015, connectomeDB2020, iTALK; Cell adhesion; secreted ligand; literature supported; predicted; stimulation; PMID 21397842, 24275095
- FZD8 (Frizzled-8): listed by Baccin 2019 (via LIANA), CellTalkDB, Cellinker (via LIANA), ConnectomeDB2025, EMBRACE (via LIANA), LIANA consensus, LRdb, NicheNet v2, OmniPath ligrecextra, Ramilowski 2015, connectomeDB2020, iTALK; secreted ligand; inferred from the human pair; literature supported; PMID 26198319, 32196115, 16543246, 17976036
- LRP6 (Low-density lipoprotein receptor-related protein 6): listed by CellTalkDB, Cellinker (via LIANA), ConnectomeDB2025, EMBRACE (via LIANA), LIANA consensus, LRdb, NicheNet v2, OmniPath ligrecextra, Ramilowski 2015, connectomeDB2020, iTALK; secreted ligand; inferred from the human pair; literature supported; PMID 26198319, 32196115, 16543246, 17976036
- RNF43 (E3 ubiquitin-protein ligase RNF43): listed by CellCall (via LIANA), Cellinker (via LIANA), LIANA consensus, NicheNet v2
- ZNRF3 (E3 ubiquitin-protein ligase ZNRF3): listed by CellCall (via LIANA), Cellinker (via LIANA), LIANA consensus
- WNT1 (Proto-oncogene Wnt-1): listed by OmniPath ligrecextra; stimulation; PMID 17976036
- WNT10A (Protein Wnt-10a): listed by OmniPath ligrecextra; stimulation
- WNT10B (Protein Wnt-10b): listed by OmniPath ligrecextra; stimulation
- WNT16 (Protein Wnt-16): listed by OmniPath ligrecextra; stimulation
- WNT2 (Protein Wnt-2): listed by OmniPath ligrecextra; stimulation
- WNT2B (Protein Wnt-2b): listed by OmniPath ligrecextra; stimulation
- WNT3 (Proto-oncogene Wnt-3): listed by OmniPath ligrecextra; stimulation
- WNT3A (Protein Wnt-3a): listed by OmniPath ligrecextra; stimulation
- WNT4 (Protein Wnt-4): listed by OmniPath ligrecextra; stimulation
- WNT6 (Protein Wnt-6): listed by OmniPath ligrecextra; stimulation
- WNT7A (Protein Wnt-7a): listed by OmniPath ligrecextra; stimulation
- WNT7B (Protein Wnt-7b): listed by OmniPath ligrecextra; stimulation
- WNT8A (Protein Wnt-8a): listed by OmniPath ligrecextra; stimulation
- WNT8B (Protein Wnt-8b): listed by OmniPath ligrecextra; stimulation
- WNT9A (Protein Wnt-9a): listed by OmniPath ligrecextra; stimulation
- WNT9B (Protein Wnt-9b): listed by OmniPath ligrecextra; stimulation

Ligand: RSPO3
Protein name: R-spondin-3